Complex: Yotiao-RII-NR1 complex
Species: Rattus norvegicus
Database: CORUM
Description: This complex probably promote cAMP-dependent modulation of NMDA receptor activity at synapses.
Functions: receptor regulator activity; cAMP-mediated signaling
Cell line: striatal and cerebellar neurons
Purification: coimmunoprecipitation
Reference: PMID 10618500

Subunits (4):
- Prkar2a (protein kinase cAMP-dependent type II regulatory subunit alpha): cAMP-dependent protein kinase type II-alpha regulatory subunit
- Prkar2b (protein kinase cAMP-dependent type II regulatory subunit beta): cAMP-dependent protein kinase type II-beta regulatory subunit
- Grin1 (glutamate ionotropic receptor NMDA type subunit 1): Glutamate receptor ionotropic, NMDA 1
- Akap9 (A-kinase anchoring protein 9): Yotiao protein
